Relations of Homo sapiens ARFIP1 in PhosphoSitePlus, through Pathway Commons

ARFIP1 has its phosphorylation controlled by PRKD1 [PMID 18669648, 18707149, 19413330, 20815410, 21406692, 21712546 and 17 more]; PRKD2 [PMID 23695357].